Organism: Buchnera aphidicola subsp. Acyrthosiphon pisum (strain Tuc7)

Sub-pathway: AMP from IMP
Step 1 of 2: Adenylosuccinate synthetase, gene purA (BUAPTUC7_560), UniProt B8D887, EC 6.3.4.4
  IMP + L-aspartate + GTP = N(6)-(1,2-dicarboxyethyl)-AMP + GDP + phosphate + 2 H(+) [RHEA:15753]
  Cofactors: Mg(2+)
  Location: Cytoplasm
  Function: Plays an important role in the de novo pathway of purine nucleotide biosynthesis. Catalyzes the first committed step in the biosynthesis of AMP from IMP.
  Evidence for the pathway: by sequence model

Pathway: AMP biosynthesis via de novo pathway (purine metabolism) in Buchnera aphidicola subsp. Acyrthosiphon pisum (strain Tuc7).
